# Tetrahydrozoline nitrate (JAN)
KEGG drug D00756
Also called: Narbel (TN)

[Properties]
  Formula: C13H16N2. HNO3
  Exact mass: 263.1270
  Mol weight: 263.29

[Efficacy]
  Vasoconstrictor, alpha1-Adrenergic receptor agonist

[Targets]
  ADRA1

[Pathways of the targets]
  Neuroactive ligand-receptor interaction (hsa04080)
  Vascular smooth muscle contraction (hsa04270)

[Class]
  Cardiovascular agent
  DG01456  Adrenergic receptor agonist
  DG01450  alpha-Adrenergic receptor agonist
  DG01448  alpha1-Adrenergic receptor agonist

[Classification]
  Anatomical Therapeutic Chemical (ATC) classification > R RESPIRATORY SYSTEM > R01 NASAL PREPARATIONS > R01A DECONGESTANTS AND OTHER NASAL PREPARATIONS FOR TOPICAL USE > R01AA Sympathomimetics, plain > R01AA06 Tetryzoline
  Anatomical Therapeutic Chemical (ATC) classification > R RESPIRATORY SYSTEM > R01 NASAL PREPARATIONS > R01A DECONGESTANTS AND OTHER NASAL PREPARATIONS FOR TOPICAL USE > R01AB Sympathomimetics, combinations excl. corticosteroids > R01AB03 Tetryzoline
  Anatomical Therapeutic Chemical (ATC) classification > S SENSORY ORGANS > S01 OPHTHALMOLOGICALS > S01G DECONGESTANTS AND ANTIALLERGICS > S01GA Sympathomimetics used as decongestants > S01GA02 Tetryzoline
  Classification of Japanese OTC drugs > Agents for otolaryngologic use > 70 Nasal sprays for inflammation
  Risk category of Japanese OTC drugs > Second-class OTC drugs > Inorganic and organic chemicals > Tetryzoline
  Drug groups > Cardiovascular agent > DG01456  Adrenergic receptor agonist > DG01450  alpha-Adrenergic receptor agonist > DG01448  alpha1-Adrenergic receptor agonist > DG01030  Tetryzoline
  Target-based classification of drugs > G Protein-coupled receptors > Rhodopsin family > Adrenaline > ADRA1

[Comment]
  Imidazoline derivative
  ATC code: R01AA06 R01AB03 S01GA02
  Chemical structure group: DG01030

[Cross-references]
  PubChem: 7847821
  ChEBI: 145570
  LigandBox: D00756
